# Apoptosis - fly
KEGG reference pathway map04214
Class: Cellular Processes > Cell growth and death

Apoptosis, or programmed cell death, is a critical factor in homeostasis in all multicellular organisms, playing a crucial role in removing excess unwanted cells without stimulation of an immune response. Caspases are the central components of the apoptotic response. In Drosophila, Dark promotes activation of the initiator caspase Dronc. Drosophila inhibitor of apoptosis protein 1 (DIAP1) inhibits Dronc and the effector caspases Drice and Dcp-1. RHG family proteins such as Rpr, Hid, Grim, Sickle, and Jafrac-2 promote cell death, in part by disrupting DIAP1's ability to inhibit caspase activity. Proapoptotic proteins such as caspases and RHG proteins are regulated through multiple pathways. The Drosophila steroid hormone ecdysone mediates cell death by controling the up-regulation of a number of proapoptotic genes. Cytotoxic stress such as DNA damage can activate P53, which in turn induces the expression of RHG genes. Eiger can initiate cell death through an IAP-sensitive cell death pathway via JNK signaling. Hid, a member of the RHG family, is negatively regulated by the epidermal growth factor (EGF) receptor-dependent survival signaling and positively regulated by the tumor suppressors Hippo, Salvador, and Warts.

Interactions and regulation:
* NR1H1/NR2B4 induces expression of RPR, DRONC, ELF1_2_4, BR-C and EIP93F.
* EIP93F induces expression of HID, APAF1, DRONC, CASP7 and STRICA.
* BR-C induces expression of RPR, DRONC, HID and CASP7.
* ELF1_2_4 induces expression of HID and CASP7.
* BOK inhibits BUFFY.
* BUFFY inhibits the complex of DNM1L + BOK.
* BUFFY indirectly inhibits APAF1.
* APAF1 activates DRONC.
* DRONC activates CASP7.
* CASP7 inhibits EGD1, LMNB, EIF5 and PARP1.
* RPR inhibits MFN2.
* PRDX2_4 inhibits XIAP.
* XIAP inhibits CASP7 and TRAF4.
* XIAP inhibits DRONC by ubiquitination.
* TRAF4 activates MAP3K5.
* MAP3K5 indirectly activates JNK.
* JNK activates JUN and FOSLN by phosphorylation.
* FOSLN induces expression of HID and DUSP10.
* DUSP10 inhibits JNK.
* JUN induces expression of HID and DUSP10.
* EIF2AK3 activates ATF4.
* ATF4 inhibits and represses expression of XIAP.
* HTRA2 inhibits XIAP.
* CASP8 activates CASP7.
* BIRC6 inhibits GRIM and RPR.
* RPR inhibits XIAP.
* GRIM inhibits XIAP.
* SKL inhibits XIAP.
* EGFR activates KRAS.
* KRAS activates BRAF.
* BRAF activates ERK.
* ERK inhibits HID.
* HID inhibits XIAP.
* BAN inhibits HID.
* The complex of STK3 + SAV1 + LATS1_2 inhibits and represses expression of XIAP.
* The complex of STK3 + SAV1 + LATS1_2 induces expression of HID.
* ATM activates TP63.
* TP63 induces expression of SKL, GRIM, RPR and HID.
* ATR activates TP63.
* EGR activates WGN.
* WGN activates TRAF6.
* TRAF6 activates the complex of MAP3K7IP2 + MAP3K7.
* MAP3K7 activates MAP2K7 by phosphorylation.
* MAP2K7 activates JNK by phosphorylation.

Orthologs on the map:
* nascent polypeptide-associated complex subunit beta (EGD1, BTF3, K01527): human BTF3, BTF3L4; budding yeast BTT1, EGD1
* apoptotic protease-activating factor (APAF1, K02084): human APAF1
* broad-complex core protein (BR-C, K02174)
* Bcl-2-related ovarian killer protein (BOK, K02561): human BOK
* TNF receptor-associated factor 6 (TRAF6, K03175) [EC 2.3.2.27]: human TRAF6
* translation initiation factor 5 (EIF5, K03262): human EIF5; budding yeast TIF5
* peroxiredoxin 2/4 (PRDX2_4, ahpC, K03386) [EC 1.11.1.24]: human PRDX4, PRDX2; budding yeast TSA2, TSA1
* epidermal growth factor receptor (EGFR, ERBB1, K04361) [EC 2.7.10.1]: human EGFR
* B-Raf proto-oncogene serine/threonine-protein kinase (BRAF, K04365) [EC 2.7.11.1]: human BRAF
* mitogen-activated protein kinase 1/3 (ERK, MAPK1_3, K04371) [EC 2.7.11.24]: human MAPK1, MAPK3; budding yeast FUS3, KSS1
* cyclic AMP-dependent transcription factor ATF-4 (ATF4, CREB2, K04374): human ATF4
* caspase 7 (CASP7, K04397) [EC 3.4.22.60]: human CASP7
* caspase 8 (CASP8, K04398) [EC 3.4.22.61]: human CASP8
* TAK1-binding protein 2 (MAP3K7IP2, TAB2, K04404): human TAB2
* serine/threonine kinase 3 (STK3, MST2, K04412): human STK3
* mitogen-activated protein kinase kinase kinase 5 (MAP3K5, ASK1, K04426) [EC 2.7.11.25]: human MAP3K5
* mitogen-activated protein kinase kinase kinase 7 (MAP3K7, TAK1, K04427) [EC 2.7.11.25]: human MAP3K7
* mitogen-activated protein kinase kinase 7 (MAP2K7, MKK7, K04431) [EC 2.7.12.2]: human MAP2K7
* mitogen-activated protein kinase 8/9/10 (c-Jun N-terminal kinase) (JNK, K04440) [EC 2.7.11.24]: human MAPK8, MAPK9, MAPK10
* transcription factor AP-1 (JUN, K04448): human JUN
* E3 ubiquitin-protein ligase XIAP (XIAP, BIRC4, K04725) [EC 2.3.2.27]: human XIAP
* apoptosis-inducing factor 1 (AIFM1, PDCD8, K04727) [EC 1.-.-.-]: human AIFM1
* serine-protein kinase ATM (ATM, TEL1, K04728) [EC 2.7.11.1]: human ATM; budding yeast TEL1
* translocator protein (TSPO, BZRP, K05770): human TSPO
* mitofusin 2 (MFN2, FZO1, K06030) [EC 3.6.5.-]: human MFN2; budding yeast FZO1
* serine/threonine-protein kinase ATR (ATR, K06640) [EC 2.7.11.1]: human ATR
* lamin B (LMNB, K07611): human LMNB1, LMNB2
* GTPase KRas (KRAS, KRAS2, K07827): human KRAS; budding yeast RAS2, RAS1
* mitochondrial Rho GTPase 1 (RHOT1, ARHT1, K07870) [EC 3.6.5.-]: human RHOT1; budding yeast GEM1
* HtrA serine peptidase 2 (HTRA2, PRSS25, K08669) [EC 3.4.21.108]: human HTRA2
* cytochrome c (CYC, K08738): human CYCS; budding yeast CYC7, CYC1
* serine/threonine-protein kinase LATS1/2 (LATS1_2, Wts, K08791) [EC 2.7.11.1]: human LATS2, LATS1
* eukaryotic translation initiation factor 2-alpha kinase 3 (EIF2AK3, PERK, K08860) [EC 2.7.11.1]: human EIF2AK3
* fos-like antigen, invertebrate (FOSLN, K09031)
* E74-like factor 1/2/4 (ELF1_2_4, K09428): human ELF1, ELF2, ELF4
* TNF receptor-associated factor 4 (TRAF4, K09848): human TRAF4
* tumor protein p63 (TP63, K10149): human TP63
* baculoviral IAP repeat-containing protein 6 (apollon) (BIRC6, BRUCE, K10586) [EC 2.3.2.23]: human BIRC6
* nuclear receptor subfamily 2 group B member 4 (NR2B4, usp, K14030)
* ecdysone receptor (NR1H1, EcR, K14034)
* eiger (EGR, K16678)
* wengen (WGN, K16679)
* scaffold protein salvador (SAV1, Sav, K16686): human SAV1
* bantam (BAN, K16736)
* dynamin 1-like protein (DNM1L, DNM1, K17065) [EC 3.6.5.5]: human DNM1L; budding yeast DNM1
* death caspase-1 (DCP1, K20008) [EC 3.4.22.-]
* caspase Dronc (DRONC, K20009) [EC 3.4.22.-]
* Ser/Thr-rich caspase (STRICA, K20010) [EC 3.4.22.-]
* cell death protein rpr (RPR, K20014)
* ecdysone-induced protein 93F, isoform B (EIP93F, K20015)
* cell death protein hid (HID, K20016)
* Bcl-2 family protein (BUFFY, K20017)
* cell death protein Grim (GRIM, K20018)
* IAP-inhibitory protein Sickle (SKL, K20019)
* dual specificity protein phosphatase 10 (DUSP10, K20216) [EC 3.1.3.16, 3.1.3.48]: human DUSP10
* poly [ADP-ribose] polymerase 1 (PARP1, K24070) [EC 2.4.2.30]: human PARP1

Compounds:
* Ecdysone (C00477)

Related pathways:
* Hippo signaling pathway - fly (map04391)

References:
* Hay BA and Guo M. Caspase-dependent cell death in Drosophila. Annu Rev Cell Dev Biol 22:623-50 (2006) doi:10.1146/annurev.cellbio.21.012804.093845
* Hay BA et al. The genetics of cell death: approaches, insights and opportunities in Drosophila. Nat Rev Genet 5:911-22 (2004) doi:10.1038/nrg1491
* Kumar S and Cakouros D. Transcriptional control of the core cell-death machinery. Trends Biochem Sci 29:193-9 (2004) doi:10.1016/j.tibs.2004.02.001
* Fuchs Y and Steller H. Live to die another way: modes of programmed cell death and the signals emanating from dying cells. Nat Rev Mol Cell Biol 16:329-44 (2015) doi:10.1038/nrm3999
* Arya R and White K. Cell death in development: Signaling pathways and core mechanisms. Semin Cell Dev Biol 39:12-9 (2015) doi:10.1016/j.semcdb.2015.02.001
* Danial NN and Korsmeyer SJ. Cell death: critical control points. Cell 116:205-19 (2004) doi:10.1016/S0092-8674(04)00046-7
* Gorski S and Marra M. Programmed cell death takes flight: genetic and genomic approaches to gene discovery in Drosophila. Physiol Genomics 9:59-69 (2002) doi:10.1152/physiolgenomics.00114.2001
* Richardson H and Kumar S. Death to flies: Drosophila as a model system to study programmed cell death. J Immunol Methods 265:21-38 (2002) doi:10.1016/S0022-1759(02)00068-6
* Kuranaga E. Caspase signaling in animal development. Dev Growth Differ 53:137-48 (2011) doi:10.1111/j.1440-169X.2010.01237.x
* Bergmann A and Steller H. Apoptosis, stem cells, and tissue regeneration. Sci Signal 3:re8 (2010) doi:10.1126/scisignal.3145re8
* Riedl SJ and Shi Y. Molecular mechanisms of caspase regulation during apoptosis. Nat Rev Mol Cell Biol 5:897-907 (2004) doi:10.1038/nrm1496
* Igaki T and Miura M. Role of Bcl-2 family members in invertebrates. Biochim Biophys Acta 1644:73-81 (2004) doi:10.1016/j.bbamcr.2003.09.007
* Clavier A et al. Apoptosis in Drosophila: which role for mitochondria? Apoptosis 21:239-51 (2016) doi:10.1007/s10495-015-1209-y
* Abdelwahid E et al. Mitochondrial involvement in cell death of non-mammalian eukaryotes. Biochim Biophys Acta 1813:597-607 (2011) doi:10.1016/j.bbamcr.2010.10.008
* Demay Y et al. The PERK pathway independently triggers apoptosis and a Rac1/Slpr/JNK/Dilp8 signaling favoring tissue homeostasis in a chronic ER stress Drosophila model. Cell Death Dis 5:e1452 (2014) doi:10.1038/cddis.2014.403
* Kilpatrick ZE et al. Ecdysone-mediated up-regulation of the effector caspase DRICE is required for hormone-dependent apoptosis in Drosophila cells. J Biol Chem 280:11981-6 (2005) doi:10.1074/jbc.M413971200
* Yu SY et al. A pathway of signals regulating effector and initiator caspases in the developing Drosophila eye. Development 129:3269-78 (2002)
* McNeill H and Downward J. Apoptosis: Ras to the rescue in the fly eye. Curr Biol 9:R176-9 (1999) doi:10.1016/S0960-9822(99)80107-9
* Narasimamurthy R et al. Structure-function analysis of Eiger, the Drosophila TNF homolog. Cell Res 19:392-4 (2009) doi:10.1038/cr.2009.16
* Liu B et al. P53-mediated rapid induction of apoptosis conveys resistance to viral infection in Drosophila melanogaster. PLoS Pathog 9:e1003137 (2013) doi:10.1371/journal.ppat.1003137
* Kuranaga E et al. Reaper-mediated inhibition of DIAP1-induced DTRAF1 degradation results in activation of JNK in Drosophila. Nat Cell Biol 4:705-10 (2002) doi:10.1038/ncb842
* Creagh EM et al. Bicaudal is a conserved substrate for Drosophila and mammalian caspases and is essential for cell survival. PLoS One 4:e5055 (2009) doi:10.1371/journal.pone.0005055
* Bilak A and Su TT. Regulation of Drosophila melanogaster pro-apoptotic gene hid. Apoptosis 14:943-9 (2009) doi:10.1007/s10495-009-0374-2
* PubMed ids linked to this entry: 10074440, 12006672, 12070100, 12072176, 12198495, 14744432, 14996492, 15082313, 15520809, 15573123, 15657059, 16842034, 19223855, 19330035, 19554451, 20950655, 20978240, 21338340, 23408884, 25299777, 25668151, 25991373, 26679112
